Automatic matches of the figure's words to Homo sapiens gene names (unchecked): GZMB, KLHL22, USP24, CMC1

Caption: Ubiquitin‐dependent regulation of CD8+ T cell dysfunction and effector function in cancer. (A) The E3 ubiquitin ligase Cbl‐b acts as a dominant negative regulator of CD8+ T cell activation by ubiquitinating core signaling receptors, including CD226, thereby limiting TCR signaling, effector differentiation, and cytokine production. Genetic deletion or pharmacological inhibition of Cbl‐b (e.g., NX‐1607) restores MAPK pathway activity and enhances IFN‐γ and TNF‐α secretion, promoting antitumor immunity. (B) PD‐1 stability is tightly controlled by antagonistic ubiquitin pathways. TRIM21 mediates K63‐linked ubiquitination to maintain PD‐1 expression, whereas the KLHL22‐CUL3‐RBX1 E3 ligase complex promotes K48‐linked ubiquitination and proteasomal degradation of immature PD‐1. In parallel, the deubiquitinase USP24 counteracts degradative ubiquitination, sustaining PD‐1 abundance and inhibitory signaling in exhausted CD8+ T cells. (C) Ubiquitin‐dependent control of metabolic and mitochondrial programs further enforces CD8+ T cell dysfunction in the tumor microenvironment. The deubiquitinase USP7 stabilizes mitochondrial regulators such as CMC1, promoting metabolic stress, terminal differentiation, and exhaustion, thereby constraining long‐term effector persistence and antitumor function. Created in https://BioRender.com
Paper: Post‐Translational Regulation of CD8+ T Cell Fate and Dysfunction in Tumor Immunity. Zihao Zhou, et al. Adv Sci (Weinh). 2026 Apr;13(21). PMC13073259, F3
Pathway figure: Ubiquitin‐dependent regulation of CD8+ T cell dysfunction and effector function in cancer
